Reaction: guanosine(1516) in 16S rRNA (MNXM1090111) + S-adenosyl-L-methionine (MNXM1363767) = N(2)-methylguanosine(1516) in 16S rRNA (MNXM1090112) + S-adenosyl-L-homocysteine (MNXM1102167)
Not balanced or not checked.
Compounds:
- guanosine(1516) in 16S rRNA (MNXM1090111; rheaG:10412)
- S-adenosyl-L-methionine (MNXM1363767; chebi:59789), C15H23N6O5S, charge 1, SMILES C[S+](CC[C@H]([NH3+])C(=O)[O-])C[C@H]1O[C@@H](N2C=NC3=C2N=CN=C3N)[C@H](O)[C@@H]1O
- N(2)-methylguanosine(1516) in 16S rRNA (MNXM1090112; rheaG:10413)
- S-adenosyl-L-homocysteine (MNXM1102167; chebi:57856), C14H20N6O5S, charge 0, SMILES NC1=NC=NC2=C1N=CN2[C@@H]1O[C@H](CSCC[C@H]([NH3+])C(=O)[O-])[C@@H](O)[C@H]1O

The same reaction in each source database:
- Rhea: guanosine(1516) in 16S rRNA + S-adenosyl-L-methionine = N(2)-methylguanosine(1516) in 16S rRNA + S-adenosyl-L-homocysteine + H(+)

Names: 16S rRNA (guanine(1516)-N(2))-methyltransferase
EC numbers: 2.1.1.242 (16S rRNA (guanine(1516)-N(2))-methyltransferase)
Source identifiers: Rhea 43220
MetaNetX MNXR168297
